Curated chemical-gene interactions, Comparative Toxicogenomics Database
Organism: Cavia porcellus

Effects on cell and tissue processes:
- the compound inhibits the reaction [Serotonin results in increased negative regulation of colon smooth muscle contraction], in Colon (PMID 7556392)

Compound: Tropisetron (MeSH D000077526)
